Reaction catalysed:
- S-ubiquitinyl-[E1 ubiquitin-activating enzyme]-L-cysteine + [acceptor protein]-N-terminal-amino acid = [E1 ubiquitin-activating enzyme]-L-cysteine + N-terminal-ubiquitinyl-[acceptor protein]
Pathways recorded on its proteins:
- Protein modification; protein ubiquitination (9)

Swiss-Prot proteins (9 in 8 organisms):
- Bos taurus (Bovine): UBE2W (A6H795)
- Caenorhabditis elegans: ubc-16 (Q9XWF6)
- Danio rerio (Zebrafish) (Brachydanio rerio): ube2wa (Q4VBH4), ube2wb (Q1JPX4)
- Dictyostelium discoideum (Social amoeba): ube2w (Q55EY8)
- Homo sapiens (Human): UBE2W (Q96B02)
- Mus musculus (Mouse): Ube2w (Q8VDW4)
- Rattus norvegicus (Rat): Ube2w (B5DEI4)
- Xenopus tropicalis (Western clawed frog) (Silurana tropicalis): ube2w (Q28FC1)

This is EC 2.3.2.25, N-terminal E2 ubiquitin-conjugating enzyme.
Other names: N-terminal ubiquitin-conjugating enzyme E2
Class: Transferases (EC 2.-.-.-) > Acyltransferases (EC 2.3.-.-) > Aminoacyltransferases (EC 2.3.2.-)
Comments:
- The enzyme ubiquitinylates the N-terminus of the acceptor protein.
- It is not reactive toward free lysine.
